Ankrah2021 - Genome scale metabolic model of Drosophila gut microbe Lactobacillus plantarum (BioModels MODEL2002040006): Methionine biosynthesis
Organism: Lactiplantibacillus plantarum
9 reactions and 9 genes.

1. Homoserine O trans acetylase (HSERTA), EC 2.3.1.31
   Acetyl-CoA + L-Homoserine -> O Acetyl L homoserine + Coenzyme A  (cytoplasm)
   Genes: LpDm1_1113

2. O acetylhomoserine  thiol  lyase (AHSERL2), EC 2.5.1.49
   O Acetyl L homoserine + Hydrogen sulfide -> Acetate + H+ + L-Homocysteine  (cytoplasm)
   Genes: LpDm1_1112

3. Methionine synthase (METS), EC 2.1.1.13
   5-Methyltetrahydrofolate + L-Homocysteine -> H+ + L-Methionine + 5,6,7,8-Tetrahydrofolate  (cytoplasm)
   Genes: LpDm1_0063

4. Homocysteine S-methyltransferase (HCYSMT), EC 2.1.1.10
   S-Adenosyl-L-methionine + L-Homocysteine -> S-Adenosyl-L-homocysteine + H+ + L-Methionine  (cytoplasm)
   Genes: LpDm1_0137

5. MTHPTGHM, EC 2.1.1.14
   5-Methyltetrahydropteroyltri-L-glutamate + L-Homocysteine -> L-Methionine + Tetrahydropteroyltri-L-glutamate  (cytoplasm)
   Genes: LpDm1_0062 or LpDm1_2686

6. SHSL5, EC 2.5.1.48
   O Acetyl L homoserine + L-Cysteine -> Acetate + L-Cystathionine + H+  (cytoplasm)
   Genes: LpDm1_0684

7. Cystathionine b-lyase (CYSTL), EC 4.4.1.8
   L-Cystathionine + H2O -> L-Homocysteine + Ammonium + Pyruvate  (cytoplasm)
   Genes: LpDm1_2197 or LpDm1_1024

8. Homoserine O-succinyltransferase (HSST), EC 2.3.1.46
   L-Homoserine + Succinyl-CoA -> Coenzyme A + O-Succinyl-L-homoserine  (cytoplasm)
   Genes: LpDm1_1113

9. O-succinylhomoserine lyase (L-cysteine) (SHSL1), EC 2.5.1.48
   L-Cysteine + O-Succinyl-L-homoserine -> L-Cystathionine + H+ + Succinate  (cytoplasm)
   Genes: LpDm1_0684

Genes: LpDm1_2197, LpDm1_1024, LpDm1_1113, LpDm1_0684, LpDm1_1112, LpDm1_0063, LpDm1_0137, LpDm1_0062, LpDm1_2686